Organism: Homo sapiens
Source: miRTarBase
Content: experimentally tested microRNA to target interactions; genes are those of the organism named

Weak evidence from HITS-CLIP, PMID 19536157 (1):
ADRA2B

Weak evidence from HITS-CLIP, PMID 23706177 (1):
- THBS1 (thrombospondin 1)

Weak evidence from HITS-CLIP, PMID 23824327 (5):
- TBR1 (T-box brain transcription factor 1)
- WASF3 (WASP family member 3)
- PLIN1 (perilipin 1)
- PLCG1 (phospholipase C gamma 1)
- ZNF43 (zinc finger protein 43)

Weak evidence from HITS-CLIP, PMID 28735896 (1):
- REG3A (regenerating family member 3 alpha)

Weak evidence from PAR-CLIP, PMID 20371350 (3):
CC2D1B, TAF8, ZNF562

Weak evidence from PAR-CLIP, PMID 22012620 (2):
SIGLEC12 CLIP1

Weak evidence from PAR-CLIP, PMID 23446348 (1):
- ZBTB47 (zinc finger and BTB domain containing 47)

Weak evidence from PAR-CLIP, PMID 23592263 (39):
BARHL1, ASB6, AGO2, SLC47A1, NLRP2, PER1, TULP1, MKNK2, SLC11A2, ARHGAP31, YIPF2, GNAI2, NFIC, HIC1, HAND2, CASKIN1, MNT, HMX1, KDM6B, ZBTB7B, GDF5-AS1, NKX6-2, CASZ1, PDZD4, CALR,
INO80E, SHISA6, GLI4, EPN1, GPRIN1, RNF126, EMID1, MLLT1, EIF5AL1, UNK, SEMA3F, HCFC1, SIPA1, CTDNEP1

Weak evidence from PAR-CLIP, PMID 24398324 (2):
- RAB11FIP4 (RAB11 family interacting protein 4)
- CTC1 (CST telomere replication complex component 1)

Weak evidence from PAR-CLIP, PMID 26701625 (24):
MAFK, LTBP4, DPM2, SMARCD1, ARL8A, MAPK8IP3, TRIM28, GPAT4, DUSP14, SBF1, ZNF516, MRPL44, ZNF787, SLC7A5, ZCCHC3, ZNF385A, CHERP, NECTIN1, SEC16A, SBK1, CLU, TNPO2, HLA-C, C1orf115

Weak evidence from PAR-CLIP, PMID 27292025 (4):
CARM1, PABPC1L2A, PABPC1L2B, TMEM184B

microRNA: hsa-miR-6777-5p
